Transcription factor: NR2F6 (nuclear receptor subfamily 2 group F member 6)
Species: Homo sapiens
Database: TRRUST v2
Content: regulatory links found by sentence-based text mining and checked by hand

Repressed targets (1):
- LHCGR (luteinizing hormone/choriogonadotropin receptor): PMID 11682620

Targets, direction not stated (4):
- APOA2 (apolipoprotein A2): PMID 1639815
- APOB (apolipoprotein B): PMID 1639815
- APOC3 (apolipoprotein C3): PMID 1639815
- CYP19A1 (cytochrome P450 family 19 subfamily A member 1): PMID 11973645
